References for The Putative Bacillus Transporter or Unknown Function (BTUF) Family (TC 9.A.22)
============================================================

Cheng, J., A.A. Guffanti, and T.A. Krulwich. (1997). A two-gene ABC-type transport system that extrudes Na+ in Bacillus subtilis is induced by ethanol or protonophore. Mol. Microbiol. 23: 1107-1120.